A mathematical model

Compartments: SR cytoplasm2; SR cytoplasm; Myocyte; SR - release; SR -uptake

Species
- TropI_Myocyte [Myocyte]: initial 403.4
- ATP_Myocyte [Myocyte]: initial 736.7
- TropII_Myocyte [Myocyte]: initial 30.985
- CaATP_Myocyte [Myocyte]: initial 0.368
- Fluo3_Myocyte [Myocyte]: initial 4.16
- Parvalbumin_Myocyte [Myocyte]: initial 70.69
- CaParv_Myocyte [Myocyte]: initial 604
- Mg_Myocyte [Myocyte]: initial 995.26
- MgParv_Myocyte [Myocyte]: initial 825.3
- RyR_SR___release [SR - release]: initial 1276
- CaFluo3_Myocyte [Myocyte]: initial 0.815
- MgATP_Myocyte [Myocyte]: initial 7262.93
- SERCA2_SR__uptake [SR -uptake]: initial 1276
- Ca_SR_cytoplasm [SR cytoplasm]: initial 418.606
- Ca_SR_cytoplasm2 [SR cytoplasm2]: initial 0.1
- PFluo3_Myocyte [Myocyte]: initial 33.29
- CaPFluo3_Myocyte [Myocyte]: initial 1.734
- Protein_Myocyte [Myocyte]: initial 2964.78
- Ca_Myocyte [Myocyte]: initial ((0.1 * (y < 250.0)) + (0.1 * (y >= 250.0)))
- TropIII_Myocyte [Myocyte]: initial 11.619

Reactions
1. Ca ATP binding: ATP_Myocyte [Myocyte] + Ca_Myocyte [Myocyte] <=> CaATP_Myocyte [Myocyte]
   rate = (((Kf * ATP_Myocyte) * Ca_Myocyte) - (Kr * CaATP_Myocyte))
   with Kf = 212 s-1.uM-1, Kr = 42426 s-1
   in Myocyte
2. Ca and Fluo3_Protein: Ca_Myocyte [Myocyte] + PFluo3_Myocyte [Myocyte] <=> CaPFluo3_Myocyte [Myocyte]
   rate = (((Kf * Ca_Myocyte) * PFluo3_Myocyte) - (Kr * CaPFluo3_Myocyte))
   with Kf = 21 s-1.uM-1, Kr = 40.55 s-1
   in Myocyte
3. CaFluo3 and Protein: Protein_Myocyte [Myocyte] + CaFluo3_Myocyte [Myocyte] <=> CaPFluo3_Myocyte [Myocyte]
   rate = (((Kf * Protein_Myocyte) * CaFluo3_Myocyte) - (Kr * CaPFluo3_Myocyte))
   with Kf = 14 s-1.uM-1, Kr = 19516 s-1
   in Myocyte
4. TroponinBinding: Ca_Myocyte [Myocyte] + TropI_Myocyte [Myocyte] <=> TropII_Myocyte [Myocyte]
   rate = (((Kf * Ca_Myocyte) * TropI_Myocyte) - (Kr * TropII_Myocyte))
   with Kf = 125.2 s-1.uM-1, Kr = 163 s-1
   in Myocyte
5. Mg and Parv: Parvalbumin_Myocyte [Myocyte] + Mg_Myocyte [Myocyte] <=> MgParv_Myocyte [Myocyte]
   rate = (((Kf * Parvalbumin_Myocyte) * Mg_Myocyte) - (Kr * MgParv_Myocyte))
   with Kf = 0.047 s-1.uM-1, Kr = 4 s-1
   in Myocyte
6. Ca and Parv: Parvalbumin_Myocyte [Myocyte] + Ca_Myocyte [Myocyte] <=> CaParv_Myocyte [Myocyte]
   rate = (((Kf * Parvalbumin_Myocyte) * Ca_Myocyte) - (Kr * CaParv_Myocyte))
   with Kf = 59 s-1.uM-1, Kr = 0.7 s-1
   in Myocyte
7. Mg and ATP: Mg_Myocyte [Myocyte] + ATP_Myocyte [Myocyte] <=> MgATP_Myocyte [Myocyte]
   rate = (((Kf * Mg_Myocyte) * ATP_Myocyte) - (Kr * MgATP_Myocyte))
   with Kf = 2.1 s-1.uM-1, Kr = 212 s-1
   in Myocyte
8. non-coop trop2-3: TropII_Myocyte [Myocyte] <=> TropIII_Myocyte [Myocyte]
   rate = ((Kf * TropII_Myocyte) - (Kr * TropIII_Myocyte))
   with Kf = 15 s-1, Kr = 40 s-1
   in Myocyte
9. Ca and Fluo3: Fluo3_Myocyte [Myocyte] + Ca_Myocyte [Myocyte] <=> CaFluo3_Myocyte [Myocyte]
   rate = (((Kf * Fluo3_Myocyte) * Ca_Myocyte) - (Kr * CaFluo3_Myocyte))
   with Kf = 330 s-1.uM-1, Kr = 168 s-1
   in Myocyte
10. Protein and Fluo3: Protein_Myocyte [Myocyte] + Fluo3_Myocyte [Myocyte] <=> PFluo3_Myocyte [Myocyte]
   rate = (((Kf * Protein_Myocyte) * Fluo3_Myocyte) - (Kr * PFluo3_Myocyte))
   with Kf = 14 s-1.uM-1, Kr = 5190 s-1
   in Myocyte
11. CaUptake: Ca_Myocyte [Myocyte] <=> Ca_SR_cytoplasm2 [SR cytoplasm2]
   rate = (fakevalue * sqrt(Q10) * ((1.0 - exp( - (t / tau))) ^ N) * (Ca_Myocyte ^ 2.0) * P / ((Ca_Myocyte ^ 2.0) + (Kd ^ 2.0)))
   with P = 1500 uM.s-1, Q10 = 3, tau = 0.001 s, Kd = 1 uM, fakevalue = 164.55, N = 10 1
   in SR -uptake
12. CaRelease: Ca_Myocyte [Myocyte] <=> Ca_SR_cytoplasm [SR cytoplasm]
   rate = - (1.4142135623730951 * (exp( - (t / tau2)) ^ M) * (1.0 - (exp( - (t / tau1)) ^ L)) * R * fakevalue)
   with R = 141000 uM.s-1, fakevalue = 164.55 um, tau2 = 0.0019 s, L = 5 1, M = 3 1, tau1 = 0.0015 s
   in SR - release

This is non-cooperative model (Virtual Cell model, repository virtualcell/vcdb).



cloned from 'non-cooperative edge release' owned by user hazreenharith
cloned from '3compmapped_coopbinding' owned by user joso
cloned from '3 compartment mapped' owned by user yessylopez83
cloned from '3 compartments' owned by user joso